A KEGG ortholog group

[Functional classification]
KEGG Orthology (KO) > Not Included in Pathway or Brite > Unclassified: metabolism > Cofactor metabolism

Name of this ortholog: coenzyme Q-binding protein COQ10
KEGG ortholog K18588
Symbol: COQ10

[Genes in model organisms]
Homo sapiens (human): COQ10B, COQ10A
Mus musculus (house mouse): Coq10a, Coq10b
Drosophila melanogaster (fruit fly): CG9410
Caenorhabditis elegans (nematode): R144.13
Saccharomyces cerevisiae (budding yeast): COQ10
Arabidopsis thaliana (thale cress): AT4G17650
Rattus norvegicus (rat): Coq10b, Coq10a
Danio rerio (zebrafish): coq10a, si:ch73-141c7.1, coq10b
Schizosaccharomyces pombe (fission yeast): coq10
Oryza sativa japonica (Japanese rice): 4324708

[Cross-references]
COG: COG2867

[References]
Barros MH et al. The Saccharomyces cerevisiae COQ10 gene encodes a START domain protein required for function of coenzyme Q in respiration. J Biol Chem 280:42627-35 (2005) doi:10.1074/jbc.M510768200
